Automatic matches of the figure's words to Homo sapiens gene names (unchecked): UROS, C5, ALAD, UROD, FECH, CPOX

Caption: Primary endosymbiosis (PE) gave rise to the Archaeplastida comprising red algae, green algae and glaucophytes. Following the divergence of main eukaryotic lineages, secondary (SE) or tertiary endosymbiosis (TE) events equipped the ancestors of CASH taxa (cryptophytes, alveolates, stramenopiles and haptophytes) with photosynthetic capabilities. Contradictory evidence has been debated over the last years as for the history of CASH plastid acquisitions (e.g. [,,]). A plastid-early scenario (the chromalveolate hypothesis) posits that all CASH taxa are monophyletic and the CASH plastid was vertically transferred (dashed red line) and lost in extant non-photosynthetic descendants (such as ciliates and most rhizarians). Plastid-late scenarios require multiple lateral acquisitions of the CASH plastid (question marks) but better reflect some current phylogenomic analyses of the plastid recipients (e.g. [,]). Loss of photosynthesis/plastids have been documented in many sister lineages, such as oomycetes or apicomplexans, however these are in line with plastid-late scenarios as well. A cryptic SE with a CASH alga or numerous HGT (red arrows) events are inferred before the divergence of extant chlorarachniophytes (this work, []), which was masked by the acquisition of the current green algal endosymbiont. A similar situation in L. chlorophorum led to the peridinin plastid replacement with a green plastid, however the majority of red-related heme pathway enzymes remained functionally conserved in the successor plastid. The loss of the heterotrophic pathway possibly occurred several times independently in the stramenopile and dinoflagellate lineages, as Perkinsus marinus, sister to dinoflagellates, still contains a functional mitochondrial-cytosolic pathway [].
Paper: Evolution of the Tetrapyrrole Biosynthetic Pathway in Secondary Algae: Conservation, Redundancy and Replacement. Jaromír Cihlář, et al. PLoS One. 2016;11(11):e0166338. PMC5115734, Fig 5
Pathway figure: Evolution of the Tetrapyrrole Biosynthetic Pathway in Secondary Algae: Conservation, Redundancy and Replacement
